Regulated entity: TK1
Type: protein
Organism: Homo sapiens
Identifier: P04183
Protein name: Thymidine kinase, cytosolic

Curated causal relations that act on it:
- FZR1 (Fizzy-related protein homolog) destabilizes TK1 by binding.
  Evidence (PMID 14701726; in vitro): We show that hTK1 is degraded via a ubiquitin-proteasome pathway in mammalian cells and that anaphase-promoting complex/cyclosome (APC/C) activator Cdh1 is not only a necessary but also a rate-limiting factor for mitotic degradation of hTK1. By in vitro ubiquitinylation assays, we demonstrated that hTK1 is targeted for degradation by the APC/C-Cdh1 ubiquitin ligase dependent on this KEN box motif.
- CDK1 (Cyclin-dependent kinase 1) down-regulates TK1 by phosphorylation at Ser13 (LPTVLPGsPSKTRGQ).
  Evidence (PMID 12435275; Homo sapiens, HeLa cell): Given that the dimeric form of tk1 is less active than the tetrameric, we propose that mitotic phosphorylation of serine-13 is of physiological importance, in that it may counteract atp-dependent activation of tk1 by affecting its quaternary structure, thus attenuating its enzymatic function at the g2/m phase.
  Evidence (PMID 14697231; Homo sapiens): Given that the dimeric form of tk1 is less active than the tetrameric, we propose that mitotic phosphorylation of serine-13 is of physiological importance, in that it may counteract atp-dependent activation of tk1 by affecting its quaternary structure, thus attenuating its enzymatic function at the g2/m phase.
- CDK2 (Cyclin-dependent kinase 2) down-regulates TK1 by phosphorylation at Ser13 (LPTVLPGsPSKTRGQ).
  Evidence (PMID 12435275; Homo sapiens): Given that the dimeric form of tk1 is less active than the tetrameric, we propose that mitotic phosphorylation of serine-13 is of physiological importance, in that it may counteract atp-dependent activation of tk1 by affecting its quaternary structure, thus attenuating its enzymatic function at the g2/m phase.
  Evidence (PMID 14697231; Homo sapiens): Given that the dimeric form of tk1 is less active than the tetrameric, we propose that mitotic phosphorylation of serine-13 is of physiological importance, in that it may counteract atp-dependent activation of tk1 by affecting its quaternary structure, thus attenuating its enzymatic function at the g2/m phase.
- APC-c (complex: CDC27, CDC16, CDC26, ANAPC13, ANAPC1, ANAPC11, CDC23, ANAPC7, ANAPC5, ANAPC4, ANAPC2, ANAPC10) destabilizes TK1 by polyubiquitination.
  Evidence (PMID 14701726; in vitro): We show that hTK1 is degraded via a ubiquitin-proteasome pathway in mammalian cells and that anaphase-promoting complex/cyclosome (APC/C) activator Cdh1 is not only a necessary but also a rate-limiting factor for mitotic degradation of hTK1. By in vitro ubiquitinylation assays, we demonstrated that hTK1 is targeted for degradation by the APC/C-Cdh1 ubiquitin ligase dependent on this KEN box motif.